Organism: Listeria welshimeri serovar 6b str. SLCC5334
Source: RegPrecise 3
Regulator type: Transcription factor
Size: 5 genes in 4 operons
Method: comparative genomics reconstruction; positions are relative to the first gene's start codon

Regulated operons:
- manA. Site: ATTAGTATATACTTTT at -62 (score 4.8). Genes: manA (lwe2129): Mannose-6-phosphate isomerase (EC 5.3.1.8).
- gmuR1. Site: AAATGGCTAGACATTT at -42 (score 5.6). Genes: gmuR1 (lwe0887): Transcriptional regulator for glucomannan utilization, GntR family.
- gmuC. Site: AAAAGACTAGACATTT at -87 (score 5.8). Genes: gmuC (lwe0886): Glucomannan-related PTS system, IIC component (EC 2.7.1.69).
- gmuD-gmuR2. Site: ATAAGTTTATACTTTT at -63 (score 4.8). Genes: gmuD (lwe0540): Mannoside-phospho-beta-d-glucosidase; gmuR2 (lwe0541): Transcriptional regulator for glucomannan utilization, GntR family.

Regulon: GmuR regulon
Biological process: Glucomannan utilization
Regulator family: GntR/Others
Regulator locus tag: lwe0541, lwe0887
Regulog: GmuR - Listeriaceae
